An enzyme

Reaction
an alpha,omega-diamine + 2-oxoglutarate = an omega-aminoaldehyde + L-glutamate

Reactions in KEGG
Putrescine + 2-Oxoglutarate <=> 4-Aminobutyraldehyde + L-Glutamate (R01155)
alpha,omega-Diamine + 2-Oxoglutarate <=> omega-Aminoaldehyde + L-Glutamate (R07275)

Substrates
alpha,omega-diamine; 2-oxoglutarate

Products
omega-aminoaldehyde; L-glutamate

Pathways
Arginine and proline metabolism (map00330)
Metabolic pathways (map01100)

This enzyme is diamine transaminase.
EC 2.6.1.29
Class: Transferases > Transferring nitrogenous groups > Transaminases
Systematic name: diamine:2-oxoglutarate aminotransferase
Also called: amine transaminase; amine-ketoacid transaminase; diamine aminotransferase; diamine-ketoglutaric transaminase

History
EC 2.6.1.29 created 1972

References
KIM KH. PURIFICATION AND PROPERTIES OF A DIAMINE ALPHA-KETOGLUTARATE TRANSAMINASE FROM ESCHERICHIA COLI. J Biol Chem 239:783-6 (1964) PMID:14154456
